Relations of Homo sapiens GSTO1 in KEGG, through Pathway Commons
Pathway Commons derived these pairs by rule from the database's reactions. Any PMIDs belong to those reactions, and may not test the pair.

GSTO1 catalyses a step that follows the step catalysed by GLO1; HAGH [PMID 10783391].
GSTO1 catalyses a step that precedes the step catalysed by GLO1.